Caption: Location of upregulated or downregulated genes in AR-expressing HFDPCK4DT cell in Proteoglycans in cancer pathway from KEGG
Paper: Transcriptome analysis to identify the downstream genes of androgen receptor in dermal papilla cells. Kai Furuya, et al. BMC Genom Data. 2022;23:2. PMC8725446, F6
Pathway figure: Transcriptome analysis to identify the downstream genes of androgen receptor in dermal papilla cells
